MGL2 (SGD:S000004823)
Organism: Saccharomyces cerevisiae S288C
Type: Gene Ontology causal activity model

Annotated activities:
- MGL2 has acyltransferase activity [PMID 16361250]
- MGL2 acts in triglyceride metabolic process [PMID 26991558]
- MGL2 acts in medium-chain fatty acid biosynthetic process [PMID 16361250]
- MGL2 has monoacylglycerol lipase activity [PMID 26991558]
- MGL2 has triacylglycerol lipase activity [PMID 29225428]
Other statements:
- MGL2 has no recorded location [GO_REF:0000015]